# Rotundioside B
KEGG compound C08973

## Properties
  Formula: C54H87O26S
  Exact mass: 1183.5206
  Mol weight: 1184.32

## Classification
  Phytochemical compounds > Terpenoids > Triterpenoids (C30) > Oleananes

## Cross-references
  CAS: 99633-18-8
  PubChem: 11165
  KNApSAcK: C00003547
